Curated chemical-gene interactions, Comparative Toxicogenomics Database
Organism: Homo sapiens

Interactions in context:
- [ATG5 protein affects the susceptibility to Paraquat] which affects the abundance of the compound (PMID 22982048)

Effects on cell and tissue processes:
- ATG5 protein affects the reaction [[Paraquat results in increased lysosome organization] which results in increased abundance of the compound], in Dermis, Fibroblasts, Cells, Cultured (PMID 22982048)
- [Paraquat results in increased lysosome organization] which affects the localization of the compound, in Dermis, Fibroblasts, Cells, Cultured (PMID 22982048)

Compound: Lipofuscin (MeSH D008062)
